Fatty acid biosynthesis in Buchnera aphidicola subsp. Baizongia pistaciae (strain Bp)

Class: Lipid metabolism

Member: Acyl carrier protein, gene acpP (bbp_322), UniProt P59449
  Location: Cytoplasm
  Function: Carrier of the growing fatty acid chain in fatty acid biosynthesis.
  Evidence for the pathway: by sequence model
Member: 3-oxoacyl-[acyl-carrier-protein] synthase 1, gene fabB (bbp_086), UniProt Q89AY4, EC 2.3.1.41
  a fatty acyl-[ACP] + malonyl-[ACP] + H(+) => a 3-oxoacyl-[ACP] + holo-[ACP] + CO2 [RHEA:22836]
  (3Z)-decenoyl-[ACP] + malonyl-[ACP] + H(+) => 3-oxo-(5Z)-dodecenoyl-[ACP] + holo-[ACP] + CO2 [RHEA:54940]
  Location: Cytoplasm
  Function: Involved in the type II fatty acid elongation cycle. Catalyzes the elongation of a wide range of acyl-ACP by the addition of two carbons from malonyl-ACP to an acyl acceptor. Can also use unsaturated fatty acids. Catalyzes a key reaction in unsaturated fatty acid (UFA) synthesis, the elongation of the cis-3-decenoyl-ACP produced by FabA.
  Evidence for the pathway: by similarity
Member: Malonyl CoA-acyl carrier protein transacylase, gene fabD (bbp_320), UniProt Q89AH0, EC 2.3.1.39
  holo-[ACP] + malonyl-CoA = malonyl-[ACP] + CoA [RHEA:41792]
Member: 3-oxoacyl-[acyl-carrier-protein] reductase FabG, gene fabG (bbp_321), UniProt Q89AG9, EC 1.1.1.100
  a (3R)-hydroxyacyl-[ACP] + NADP(+) = a 3-oxoacyl-[ACP] + NADPH + H(+) [RHEA:17397]
  Function: Catalyzes the NADPH-dependent reduction of beta-ketoacyl-ACP substrates to beta-hydroxyacyl-ACP products, the first reductive step in the elongation cycle of fatty acid biosynthesis.
Member: Enoyl-[acyl-carrier-protein] reductase [NADH] FabI, gene fabI (bbp_246), UniProt Q89AM1, EC 1.3.1.9
  a 2,3-saturated acyl-[ACP] + NAD(+) = a (2E)-enoyl-[ACP] + NADH + H(+) [RHEA:10240]
